Pathway: hydrogen sulfide biosynthesis
Organism: Shewanella woodyi (strain ATCC 51908 / MS32)

Class: Sulfur metabolism

Sub-pathway: sulfite from sulfate
Step 1 of 3: Sulfate adenylyltransferase subunit 2, gene cysD (Swoo_1686), UniProt B1KMH3, EC 2.7.7.4
  sulfate + ATP + H(+) = adenosine 5'-phosphosulfate + diphosphate [RHEA:18133]
  Evidence for the pathway: by sequence model
Step 1 of 3: Sulfate adenylyltransferase subunit 1, gene cysN (Swoo_1687), UniProt B1KMH4, EC 2.7.7.4
  sulfate + ATP + H(+) = adenosine 5'-phosphosulfate + diphosphate [RHEA:18133]
  Function: With CysD forms the ATP sulfurylase (ATPS) that catalyzes the adenylation of sulfate producing adenosine 5'-phosphosulfate (APS) and diphosphate, the first enzymatic step in sulfur assimilation pathway. APS synthesis involves the formation of a high-energy phosphoric-sulfuric acid anhydride bond driven by GTP hydrolysis by CysN coupled to ATP hydrolysis by CysD.
  Evidence for the pathway: by sequence model

Sub-pathway: hydrogen sulfide from sulfite (NADPH route)
Step 1 of 1: Sulfite reductase [NADPH] hemoprotein beta-component, gene cysI (Swoo_0777), UniProt B1KE86, EC 1.8.1.2
  hydrogen sulfide + 3 NADP(+) + 3 H2O = sulfite + 3 NADPH + 4 H(+) [RHEA:13801]
  Cofactors: siroheme, [4Fe-4S] cluster
  Function: Component of the sulfite reductase complex that catalyzes the 6-electron reduction of sulfite to sulfide. This is one of several activities required for the biosynthesis of L-cysteine from sulfate.
  Evidence for the pathway: by sequence model
